Glucosyl ceramide (t18:0)

SwissLipids class SLM:000399781.
Abbreviation: GlcCer(t18:0)
Synonyms: N-acyl-1-O-beta-D-glucosyl-4-hydroxysphinganine
Parent class: Hexosyl ceramide
Formula: C25H48NO9R
SMILES: CCCCCCCCCCCCCC[C@@H](O)[C@@H](O)[C@H](CO[C@@H]1O[C@H](CO)[C@@H](O)[C@H](O)[C@H]1O)NC([*])=O
ChEBI: CHEBI:82923
Lipid structures in the class: 85